purine-nucleoside phosphorylase
KEGG ortholog K03783
Symbol: punA, PNP
EC: 2.4.2.1

Reactions catalysed:
* Adenosine + Orthophosphate <=> Adenine + alpha-D-Ribose 1-phosphate (R01561)
* Inosine + Orthophosphate <=> Hypoxanthine + alpha-D-Ribose 1-phosphate (R01863)
* Deoxyguanosine + Orthophosphate <=> Guanine + 2-Deoxy-D-ribose 1-phosphate (R01969)
* Guanosine + Orthophosphate <=> Guanine + alpha-D-Ribose 1-phosphate (R02147)
* Nicotinamide-beta-riboside + Orthophosphate <=> Nicotinamide + alpha-D-Ribose 1-phosphate (R02294)
* Nicotinate D-ribonucleoside + Orthophosphate <=> Nicotinate + alpha-D-Ribose 1-phosphate + H+ (R02295)
* Xanthosine + Orthophosphate <=> Xanthine + alpha-D-Ribose 1-phosphate (R02297)
* Deoxyadenosine + Orthophosphate <=> Adenine + 2-Deoxy-D-ribose 1-phosphate (R02557)
* Deoxyinosine + Orthophosphate <=> Hypoxanthine + 2-Deoxy-D-ribose 1-phosphate (R02748)
* N-D-Ribosylpurine + Orthophosphate <=> Purine + alpha-D-Ribose 1-phosphate (R08368)
* Purine deoxyribonucleoside + Orthophosphate <=> Purine + 2-Deoxy-D-ribose 1-phosphate (R10244)
* Deoxyuridine + Orthophosphate <=> Uracil + 2-Deoxy-D-ribose 1-phosphate (R02484)

Pathways:
* Purine metabolism (map00230)
* Nicotinate and nicotinamide metabolism (map00760)
* Metabolic pathways (map01100)
* Biosynthesis of secondary metabolites (map01110)
* Nucleotide metabolism (map01232)

Modules:
* Adenine ribonucleotide degradation, AMP => Urate (M00958)
* Guanine ribonucleotide degradation, GMP => Urate (M00959)

Diseases:
* T-B-Severe combined immunodeficiency (H00092)

Functional classification:
* Enzymes > 2. Transferases > 2.4  Glycosyltransferases > 2.4.2  Pentosyltransferases > 2.4.2.1  purine-nucleoside phosphorylase

Genes in model organisms:
* Homo sapiens (human): PNP
* Mus musculus (house mouse): Pnp, Pnp2
* Drosophila melanogaster (fruit fly): CG16758, CG18128
* Caenorhabditis elegans (nematode): pnp-1
* Saccharomyces cerevisiae (budding yeast): PNP1
* Escherichia coli K-12 MG1655: xapA
* Bacillus subtilis subsp. subtilis 168: pupG
* Rattus norvegicus (rat): Pnp
* Danio rerio (zebrafish): pnp4b, pnp6, pnp4a, pnp5b, pnp5a
* Schizosaccharomyces pombe (fission yeast): SPOM_SPAC1805.16C
* Mycobacterium tuberculosis H37Rv: deoD

Cross-references:
* COG: COG0005
* GO: 0004731

References:
* Williams SR et al. Human purine nucleoside phosphorylase cDNA sequence and genomic clone characterization. Nucleic Acids Res 12:5779-87 (1984) PMID:6087295
* Stoeckler JD et al. Purine nucleoside phosphorylase. 3. Reversal of purine base specificity by site-directed mutagenesis. Biochemistry 36:11749-56 (1997) PMID:9305964
